Pathway figure: Mitochondrial Oxidative Phosphorylation System (OXPHOS) Deficits in Schizophrenia.
Paper: Mitochondrial Oxidative Phosphorylation System (OXPHOS) Deficits in Schizophrenia. Oded Bergman, et al. Can J Psychiatry. 2016 Aug;61(8):457-469. PMC4959648, F1
Candidate Homo sapiens genes, from OCR of the figure and alias matching: NDUFV1, NDUFV2, NDUFS1, NDUFS7, COX6C, MT-ND1, MT-ND4, MT-ND5

Caption: Summary of the most reproducible deficiencies in the oxidative phosphorylation system (OXPHOS) and its related cellular signaling in schizophrenia (SCZ) and bipolar disorder (BD). (A) The most frequent single-nucleotide polymorphisms (SNPs) reported in nuclear and mitochondrial DNA (nDNA and mtDNA, respectively) encoded subunits of complex I. (B) Increase and decrease in the expression of various subunits of the OXPHOS complexes. (C) Reduced and enhanced enzymatic activity of 3 complexes of the OXPHOS. (D) The respiratory chain complexes, electron transfer, and adenosine triphosphate (ATP) production. (E) The mitochondrial cAMP/protein kinase A (PKA) signaling pathway, which affects the expression of mtDNA encoded subunits of the OXPHOS complexes. (F) Altered glutamate NMDA receptor transmission and intracellular Ca2+ concentration and signaling. (G) Alterations in mitochondrial originated high-energy phosphates, lactate, and pH, indicating impaired energy production in cell or tissue. (H) Disease-related neurodevelopmental consequences of the alterations presented in A to G. Arrows indicate the direction of alteration. PCr, phosphocreatine.
